Complex: Synaptotagmin-sodium channel complex (Syt1-Scn1a-Scn1b)
Species: Rattus norvegicus
Database: CORUM
Description: The results imply that synaptotagmin can associate with voltage-gated ion channels dependent on and independently of SNARE protein interactions.
Functions: cation transmembrane transporter activity; cation transport; ion channel activity; exocytosis; response to stimulus; plasma membrane
Purification: anti bait coimmunoprecipitation
Reference: PMID 10737807

Subunits (3):
- Scn1a (sodium voltage-gated channel alpha subunit 1): Sodium channel protein type 1 subunit alpha 
- Scn1b (sodium voltage-gated channel beta subunit 1): Sodium channel subunit beta-1
- Syt1 (synaptotagmin 1): Synaptotagmin-1
